Caption: Overview of the roles and regulation of Rab1 and how it may be affected in PD. Activity and association with membranes of Rab1 are regulated by TRAPPIII (a guanine nucleotide exchange factor, GEF), TBC1D120 (a GTPase-activating protein, GAP), PRA1 (a GDI displacement factor, GDF), and αGDI (a GDP dissociation inhibitor, GDI). This activity is also regulated by the PD-related protein LRRK2. Rab1 regulates the early steps of the secretory pathway and autophagy through many effectors (see the full text for details). In addition, it regulates Hrr25, a member of the casein kinase 1 family, which also regulates these pathways. The expression of mutant forms of α-synuclein or overexpression of the wild type impair the secretory pathway, resulting in the activation of the UPR, the fragmentation of the Golgi ribbon, and the failure of the lysosomal route. These PD-associated alterations also affect autophagy. PD-related mutants of LRRK2 may enhance the activity of this GTPase, impairing secretory and autophagy pathways. Unbalanced secretory/autophagic/endolysosomal routes may lead to the formation of Lewy bodies.
Paper: Focus on the Small GTPase Rab1: A Key Player in the Pathogenesis of Parkinson’s Disease. José Ángel Martínez-Menárguez, et al. Int J Mol Sci. 2021 Nov;22(21):12087. PMC8584362, F3
Pathway figure: Focus on the Small GTPase Rab1: A Key Player in the Pathogenesis of Parkinson’s Disease
